RHEA:39127: (S)-3-hydroxy-(6Z,9Z,12Z,15Z,18Z,21Z)-tetracosahexaenoyl-CoA + NAD(+) = 3-oxo-(6Z,9Z,12Z,15Z,18Z,21Z)-tetracosahexaenoyl-CoA + NADH + H(+)

Left side:
- (S)-3-hydroxy-(6Z,9Z,12Z,15Z,18Z,21Z)-tetracosahexaenoyl-CoA [(3S,6Z,9Z,12Z,15Z,18Z,21Z)-3-hydroxytetracosahexaenoyl-CoA(4−)]: CHEBI:76356; formula C45H66N7O18P3S, charge -4; SMILES CC/C=C\C/C=C\C/C=C\C/C=C\C/C=C\C/C=C\CC[C@H](O)CC(=O)SCCNC(=O)CCNC(=O)[C@H](O)C(C)(C)COP(=O)([O-])OP(=O)([O-])OC[C@H]1O[C@@H](n2cnc3c(N)ncnc32)[C@H](O)[C@@H]1OP(=O)([O-])[O-]
- NAD(+) [NAD(1−)]: CHEBI:57540; formula C21H26N7O14P2, charge -1; SMILES NC(=O)c1ccc[n+]([C@@H]2O[C@H](COP(=O)([O-])OP(=O)([O-])OC[C@H]3O[C@@H](n4cnc5c(N)ncnc54)[C@H](O)[C@@H]3O)[C@@H](O)[C@H]2O)c1
Right side:
- 3-oxo-(6Z,9Z,12Z,15Z,18Z,21Z)-tetracosahexaenoyl-CoA [(6Z,9Z,12Z,15Z,18Z,21Z)-3-oxotetracosahexaenoyl-CoA(4−)]: CHEBI:74304; formula C45H64N7O18P3S, charge -4; SMILES CC/C=C\C/C=C\C/C=C\C/C=C\C/C=C\C/C=C\CCC(=O)CC(=O)SCCNC(=O)CCNC(=O)[C@H](O)C(C)(C)COP(=O)([O-])OP(=O)([O-])OC[C@H]1O[C@@H](n2cnc3c(N)ncnc32)[C@H](O)[C@@H]1OP(=O)([O-])[O-]
- NADH [NADH(2−)]: CHEBI:57945; formula C21H27N7O14P2, charge -2; SMILES NC(=O)C1=CN([C@@H]2O[C@H](COP(=O)([O-])OP(=O)([O-])OC[C@H]3O[C@@H](n4cnc5c(N)ncnc54)[C@H](O)[C@@H]3O)[C@@H](O)[C@H]2O)C=CC1
- H(+) [hydron]: CHEBI:15378; formula H, charge 1; SMILES [H+]
Reaction SMILES (left to right): CC/C=C\C/C=C\C/C=C\C/C=C\C/C=C\C/C=C\CC[C@H](O)CC(=O)SCCNC(=O)CCNC(=O)[C@H](O)C(C)(C)COP(=O)([O-])OP(=O)([O-])OC[C@H]1O[C@@H](N2C=NC3=C2N=CN=C3N)[C@H](O)[C@@H]1OP(=O)([O-])[O-].NC(=O)C1=CC=C[N+]([C@@H]2O[C@H](COP(=O)([O-])OP(=O)([O-])OC[C@H]3O[C@@H](N4C=NC5=C4N=CN=C5N)[C@H](O)[C@@H]3O)[C@@H](O)[C@H]2O)=C1>>CC/C=C\C/C=C\C/C=C\C/C=C\C/C=C\C/C=C\CCC(=O)CC(=O)SCCNC(=O)CCNC(=O)[C@H](O)C(C)(C)COP(=O)([O-])OP(=O)([O-])OC[C@H]1O[C@@H](N2C=NC3=C2N=CN=C3N)[C@H](O)[C@@H]1OP(=O)([O-])[O-].NC(=O)C1=CN([C@@H]2O[C@H](COP(=O)([O-])OP(=O)([O-])OC[C@H]3O[C@@H](N4C=NC5=C4N=CN=C5N)[C@H](O)[C@@H]3O)[C@@H](O)[C@H]2O)C=CC1.[H+]
Status: approved, chemically balanced.

Literature: PMID:10903473
